MNXR146577: HMR 6619

Reaction: thioredoxin disulfide (MNXM729076) [side 1] = thioredoxin disulfide (MNXM729076) [side 2]
Mass and charge balanced. Transport between compartments.
Compounds:
- thioredoxin disulfide (MNXM729076; chebi:18191), C6H8N2O2S2*4, charge 0, SMILES [*]N[C@@H](CSSC[C@H](N[*])C([*])=O)C([*])=O

The same reaction in each source database:
- BiGG HMR_6619 (HMR 6619): Oxidized thioredoxin [nucleus] = Oxidized thioredoxin [cytosol]
- BiGG TRDOXtp (Oxidized thioredoxin peroxisomal transport via diffusion): Oxidized thioredoxin [peroxisome] = Oxidized thioredoxin [cytosol]
